iAT_PLT_636: Methionine Metabolism
Organism: Homo sapiens
2 reactions and 4 genes.

reaction | equation | compartment | EC | gene rule | PMID
Adenosylhomocysteinase | S-Adenosyl-L-homocysteine + H2O <=> Adenosine + L-Homocysteine | cytosol | 3.3.1.1 | AHCY | -
Methionine adenosyltransferase | ATP + H2O + L-Methionine => S-Adenosyl-L-methionine + Phosphate + Diphosphate | cytosol | 2.5.1.6 | (MAT2B and MAT2A) or MAT1A | -

Genes: AHCY, MAT2B, MAT2A, MAT1A